Curated chemical-gene interactions, Comparative Toxicogenomics Database (part 2 of 21)
Organism: Homo sapiens

- [[sodium arsenite results in increased abundance of Arsenic] co-treated with [manganese chloride results in increased abundance of the compound]] results in decreased expression of ANXA11 mRNA (PMID 39836092)
- [[sodium arsenite results in increased abundance of Arsenic] co-treated with [manganese chloride results in increased abundance of the compound]] results in decreased expression of ANXA2R mRNA (PMID 39836092)
- [[sodium arsenite results in increased abundance of Arsenic] co-treated with [manganese chloride results in increased abundance of the compound]] results in decreased expression of ANXA6 mRNA (PMID 39836092)
- [manganese chloride results in increased abundance of the compound] which results in increased expression of ANXA7 mRNA (PMID 39836092)
- [[sodium arsenite results in increased abundance of Arsenic] co-treated with [manganese chloride results in increased abundance of the compound]] results in increased expression of ANXA7 mRNA (PMID 39836092)
- [[sodium arsenite results in increased abundance of Arsenic] co-treated with [manganese chloride results in increased abundance of the compound]] results in decreased expression of ANXA8 mRNA (PMID 39836092)
- [manganese chloride results in increased abundance of the compound] which results in increased expression of AOX1 mRNA (PMID 39836092)
- [[sodium arsenite results in increased abundance of Arsenic] co-treated with [manganese chloride results in increased abundance of the compound]] results in increased expression of AOX1 mRNA (PMID 39836092)
- [[sodium arsenite results in increased abundance of Arsenic] co-treated with [manganese chloride results in increased abundance of the compound]] results in decreased expression of AP1S3 mRNA (PMID 39836092)
- [manganese chloride results in increased abundance of the compound] which results in decreased expression of AP2A2 mRNA (PMID 39836092)
- [[sodium arsenite results in increased abundance of Arsenic] co-treated with [manganese chloride results in increased abundance of the compound]] results in decreased expression of AP2A2 mRNA (PMID 39836092)
- [[sodium arsenite results in increased abundance of Arsenic] co-treated with [manganese chloride results in increased abundance of the compound]] results in decreased expression of AP4E1 mRNA (PMID 39836092)
- [[sodium arsenite results in increased abundance of Arsenic] co-treated with [manganese chloride results in increased abundance of the compound]] results in increased expression of AP4S1 mRNA (PMID 39836092)
- [[sodium arsenite results in increased abundance of Arsenic] co-treated with [manganese chloride results in increased abundance of the compound]] results in decreased expression of APAF1 mRNA (PMID 39836092)
- [manganese chloride results in increased abundance of the compound] which results in decreased expression of APOA5 mRNA (PMID 39836092)
- [[sodium arsenite results in increased abundance of Arsenic] co-treated with [manganese chloride results in increased abundance of the compound]] results in decreased expression of APOBEC3B mRNA (PMID 39836092)
- [[sodium arsenite results in increased abundance of Arsenic] co-treated with [manganese chloride results in increased abundance of the compound]] results in decreased expression of APOBEC3F mRNA (PMID 39836092)
- [[sodium arsenite results in increased abundance of Arsenic] co-treated with [manganese chloride results in increased abundance of the compound]] results in increased expression of APOL2 mRNA (PMID 39836092)
- [manganese chloride results in increased abundance of the compound] which results in increased expression of ARFIP1 mRNA (PMID 39836092)
- [manganese chloride results in increased abundance of the compound] which results in decreased expression of ARFRP1 mRNA (PMID 39836092)
- [[sodium arsenite results in increased abundance of Arsenic] co-treated with [manganese chloride results in increased abundance of the compound]] results in decreased expression of ARFRP1 mRNA (PMID 39836092)
- [manganese chloride results in increased abundance of the compound] which results in decreased expression of ARG2 mRNA (PMID 39836092)
- [manganese chloride results in increased abundance of the compound] which results in decreased expression of ARGLU1 mRNA (PMID 39836092)
- [[sodium arsenite results in increased abundance of Arsenic] co-treated with [manganese chloride results in increased abundance of the compound]] results in decreased expression of ARGLU1 mRNA (PMID 39836092)
- [[sodium arsenite results in increased abundance of Arsenic] co-treated with [manganese chloride results in increased abundance of the compound]] results in decreased expression of ARHGAP12 mRNA (PMID 39836092)
- [[sodium arsenite results in increased abundance of Arsenic] co-treated with [manganese chloride results in increased abundance of the compound]] results in decreased expression of ARHGAP23 mRNA (PMID 39836092)
- [[sodium arsenite results in increased abundance of Arsenic] co-treated with [manganese chloride results in increased abundance of the compound]] results in decreased expression of ARHGAP28 mRNA (PMID 39836092)
- [[sodium arsenite results in increased abundance of Arsenic] co-treated with [manganese chloride results in increased abundance of the compound]] results in decreased expression of ARHGAP29 mRNA (PMID 39836092)
- [[sodium arsenite results in increased abundance of Arsenic] co-treated with [manganese chloride results in increased abundance of the compound]] results in decreased expression of ARHGDIB mRNA (PMID 39836092)
- [[sodium arsenite results in increased abundance of Arsenic] co-treated with [manganese chloride results in increased abundance of the compound]] results in decreased expression of ARHGEF39 mRNA (PMID 39836092)
- [[sodium arsenite results in increased abundance of Arsenic] co-treated with [manganese chloride results in increased abundance of the compound]] results in decreased expression of ARHGEF40 mRNA (PMID 39836092)
- [[sodium arsenite results in increased abundance of Arsenic] co-treated with [manganese chloride results in increased abundance of the compound]] results in increased expression of ARHGEF7 mRNA (PMID 39836092)
- [manganese chloride results in increased abundance of the compound] which results in decreased expression of ARID1A mRNA (PMID 39836092)
- [manganese chloride results in increased abundance of the compound] which results in increased expression of ARID3A mRNA (PMID 39836092)
- [[sodium arsenite results in increased abundance of Arsenic] co-treated with [manganese chloride results in increased abundance of the compound]] results in decreased expression of ARL3 mRNA (PMID 39836092)
- [manganese chloride results in increased abundance of the compound] which results in increased expression of ARL4C mRNA (PMID 39836092)
- [[sodium arsenite results in increased abundance of Arsenic] co-treated with [manganese chloride results in increased abundance of the compound]] results in increased expression of ARL4C mRNA (PMID 39836092)
- [[sodium arsenite results in increased abundance of Arsenic] co-treated with [manganese chloride results in increased abundance of the compound]] results in increased expression of ARL4D mRNA (PMID 39836092)
- [[sodium arsenite results in increased abundance of Arsenic] co-treated with [manganese chloride results in increased abundance of the compound]] results in increased expression of ARL5A mRNA (PMID 39836092)
- [manganese chloride results in increased abundance of the compound] which results in increased expression of ARL5B mRNA (PMID 39836092)
- [manganese chloride results in increased abundance of the compound] which results in decreased expression of ARMC9 mRNA (PMID 39836092)
- [[sodium arsenite results in increased abundance of Arsenic] co-treated with [manganese chloride results in increased abundance of the compound]] results in decreased expression of ARMC9 mRNA (PMID 39836092)
- [[sodium arsenite results in increased abundance of Arsenic] co-treated with [manganese chloride results in increased abundance of the compound]] results in increased expression of ARMCX3 mRNA (PMID 39836092)
- [manganese chloride results in increased abundance of the compound] which results in increased expression of ARMCX5 mRNA (PMID 39836092)
- [[sodium arsenite results in increased abundance of Arsenic] co-treated with [manganese chloride results in increased abundance of the compound]] results in increased expression of ARMCX5 mRNA (PMID 39836092)
- [manganese chloride results in increased abundance of the compound] which results in decreased expression of ARMH3 mRNA (PMID 39836092)
- [[sodium arsenite results in increased abundance of Arsenic] co-treated with [manganese chloride results in increased abundance of the compound]] results in decreased expression of ARMH3 mRNA (PMID 39836092)
- [manganese chloride results in increased abundance of the compound] which results in decreased expression of ARPC3 mRNA (PMID 39836092)
- [[sodium arsenite results in increased abundance of Arsenic] co-treated with [manganese chloride results in increased abundance of the compound]] results in decreased expression of ARRDC1 mRNA (PMID 39836092)
- [manganese chloride results in increased abundance of the compound] which results in increased expression of ARRDC1-AS1 mRNA (PMID 39836092)
- [manganese chloride results in increased abundance of the compound] which results in increased expression of ARRDC4 mRNA (PMID 39836092)
- [[sodium arsenite results in increased abundance of Arsenic] co-treated with [manganese chloride results in increased abundance of the compound]] results in increased expression of ARRDC4 mRNA (PMID 39836092)
- [manganese chloride results in increased abundance of the compound] which results in decreased expression of ARSB mRNA (PMID 39836092)
- [manganese chloride results in increased abundance of the compound] which results in increased expression of AS3MT mRNA (PMID 39836092)
- [[sodium arsenite results in increased abundance of Arsenic] co-treated with [manganese chloride results in increased abundance of the compound]] results in increased expression of AS3MT mRNA (PMID 39836092)
- [manganese chloride results in increased abundance of the compound] which results in increased expression of ASAH1 mRNA (PMID 39836092)
- [manganese chloride results in increased abundance of the compound] which results in increased expression of ASAH2 mRNA (PMID 39836092)
- [[sodium arsenite results in increased abundance of Arsenic] co-treated with [manganese chloride results in increased abundance of the compound]] results in increased expression of ASAH2 mRNA (PMID 39836092)
- [manganese chloride results in increased abundance of the compound] which results in increased expression of ASAH2B mRNA (PMID 39836092)
- [[sodium arsenite results in increased abundance of Arsenic] co-treated with [manganese chloride results in increased abundance of the compound]] results in increased expression of ASAH2B mRNA (PMID 39836092)
- [[sodium arsenite results in increased abundance of Arsenic] co-treated with [manganese chloride results in increased abundance of the compound]] results in decreased expression of ASAP3 mRNA (PMID 39836092)
- [[sodium arsenite results in increased abundance of Arsenic] co-treated with [manganese chloride results in increased abundance of the compound]] results in increased expression of ASB6 mRNA (PMID 39836092)
- [manganese chloride results in increased abundance of the compound] which results in increased expression of ASB7 mRNA (PMID 39836092)
- [[sodium arsenite results in increased abundance of Arsenic] co-treated with [manganese chloride results in increased abundance of the compound]] results in increased expression of ASB7 mRNA (PMID 39836092)
- [manganese chloride results in increased abundance of the compound] which results in increased expression of ASF1A mRNA (PMID 39836092)
- [[sodium arsenite results in increased abundance of Arsenic] co-treated with [manganese chloride results in increased abundance of the compound]] results in increased expression of ASF1A mRNA (PMID 39836092)
- [manganese chloride results in increased abundance of the compound] which results in decreased expression of ASF1B mRNA (PMID 39836092)
- [[sodium arsenite results in increased abundance of Arsenic] co-treated with [manganese chloride results in increased abundance of the compound]] results in decreased expression of ASF1B mRNA (PMID 39836092)
- [[sodium arsenite results in increased abundance of Arsenic] co-treated with [manganese chloride results in increased abundance of the compound]] results in decreased expression of ASIC1 mRNA (PMID 39836092)
- [[sodium arsenite results in increased abundance of Arsenic] co-treated with [manganese chloride results in increased abundance of the compound]] results in increased expression of ASNS mRNA (PMID 39836092)
- [[sodium arsenite results in increased abundance of Arsenic] co-treated with [manganese chloride results in increased abundance of the compound]] results in decreased expression of ASRGL1 mRNA (PMID 39836092)
- [manganese chloride results in increased abundance of the compound] which results in decreased expression of ASXL2 mRNA (PMID 39836092)
- [[sodium arsenite results in increased abundance of Arsenic] co-treated with [manganese chloride results in increased abundance of the compound]] results in decreased expression of ASXL2 mRNA (PMID 39836092)
- [manganese chloride results in increased abundance of the compound] which results in increased expression of ATAD3B mRNA (PMID 39836092)
- [[sodium arsenite results in increased abundance of Arsenic] co-treated with [manganese chloride results in increased abundance of the compound]] results in increased expression of ATAD3B mRNA (PMID 39836092)
- [manganese chloride results in increased abundance of the compound] which results in increased expression of ATF1 mRNA (PMID 39836092)
- [[sodium arsenite results in increased abundance of Arsenic] co-treated with [manganese chloride results in increased abundance of the compound]] results in increased expression of ATF4 mRNA (PMID 39836092)
- [[sodium arsenite results in increased abundance of Arsenic] co-treated with [manganese chloride results in increased abundance of the compound]] results in decreased expression of ATF7IP2 mRNA (PMID 39836092)
- [manganese chloride results in increased abundance of the compound] which results in increased expression of ATG10 mRNA (PMID 39836092)
- [[sodium arsenite results in increased abundance of Arsenic] co-treated with [manganese chloride results in increased abundance of the compound]] results in decreased expression of ATG10 mRNA (PMID 39836092)
- [[sodium arsenite results in increased abundance of Arsenic] co-treated with [manganese chloride results in increased abundance of the compound]] results in increased expression of ATG12 mRNA (PMID 39836092)
- [[sodium arsenite results in increased abundance of Arsenic] co-treated with [manganese chloride results in increased abundance of the compound]] results in increased expression of ATG16L1 mRNA (PMID 39836092)
- [manganese chloride results in increased abundance of the compound] which results in decreased expression of ATG2B mRNA (PMID 39836092)
- [[sodium arsenite results in increased abundance of Arsenic] co-treated with [manganese chloride results in increased abundance of the compound]] results in increased expression of ATG4A mRNA (PMID 39836092)
- [[sodium arsenite results in increased abundance of Arsenic] co-treated with [manganese chloride results in increased abundance of the compound]] results in decreased expression of ATG7 mRNA (PMID 39836092)
- [[sodium arsenite results in increased abundance of Arsenic] co-treated with [manganese chloride results in increased abundance of the compound]] results in decreased expression of ATL3 mRNA (PMID 39836092)
- [manganese chloride results in increased abundance of the compound] which results in decreased expression of ATM mRNA (PMID 39836092)
- [[sodium arsenite results in increased abundance of Arsenic] co-treated with [manganese chloride results in increased abundance of the compound]] results in decreased expression of ATM mRNA (PMID 39836092)
- [manganese chloride results in increased abundance of the compound] which results in decreased expression of ATP11B mRNA (PMID 39836092)
- [manganese chloride results in increased abundance of the compound] which results in decreased expression of ATP11C mRNA (PMID 39836092)
- [[sodium arsenite results in increased abundance of Arsenic] co-treated with [manganese chloride results in increased abundance of the compound]] results in decreased expression of ATP11C mRNA (PMID 39836092)
- ATP13A2 gene polymorphism affects the susceptibility to the compound (PMID 22285144)
- ATP13A2 protein results in decreased susceptibility to the compound (PMID 22847264, 25461191)
- [manganese chloride results in increased abundance of the compound] which results in decreased expression of ATP2A3 mRNA (PMID 39836092)
- [[sodium arsenite results in increased abundance of Arsenic] co-treated with [manganese chloride results in increased abundance of the compound]] results in decreased expression of ATP2A3 mRNA (PMID 39836092)
- [manganese chloride results in increased abundance of the compound] which results in decreased expression of ATP2B4 mRNA (PMID 39836092)
- [[sodium arsenite results in increased abundance of Arsenic] co-treated with [manganese chloride results in increased abundance of the compound]] results in decreased expression of ATP2B4 mRNA (PMID 39836092)
- [[sodium arsenite results in increased abundance of Arsenic] co-treated with [manganese chloride results in increased abundance of the compound]] results in increased expression of ATP2C1 mRNA (PMID 39836092)
- [[sodium arsenite results in increased abundance of Arsenic] co-treated with [manganese chloride results in increased abundance of the compound]] results in increased expression of ATP6V0A2 mRNA (PMID 39836092)
- [manganese chloride results in increased abundance of the compound] which results in increased expression of ATP6V0B mRNA (PMID 39836092)
- [[sodium arsenite results in increased abundance of Arsenic] co-treated with [manganese chloride results in increased abundance of the compound]] results in increased expression of ATP6V0B mRNA (PMID 39836092)
- [[sodium arsenite results in increased abundance of Arsenic] co-treated with [manganese chloride results in increased abundance of the compound]] results in increased expression of ATP6V0C mRNA (PMID 39836092)
- [manganese chloride results in increased abundance of the compound] which results in increased expression of ATP6V0E2 mRNA (PMID 39836092)
- [[sodium arsenite results in increased abundance of Arsenic] co-treated with [manganese chloride results in increased abundance of the compound]] results in increased expression of ATP6V1E1 mRNA (PMID 39836092)
- [manganese chloride results in increased abundance of the compound] which results in increased expression of ATP6V1G1 mRNA (PMID 39836092)
- [[sodium arsenite results in increased abundance of Arsenic] co-treated with [manganese chloride results in increased abundance of the compound]] results in increased expression of ATP6V1G1 mRNA (PMID 39836092)
- [[sodium arsenite results in increased abundance of Arsenic] co-treated with [manganese chloride results in increased abundance of the compound]] results in increased expression of ATP6V1H mRNA (PMID 39836092)
- [manganese chloride results in increased abundance of the compound] which results in increased expression of ATP8B1 mRNA (PMID 39836092)
- [manganese chloride results in increased abundance of the compound] which results in decreased expression of ATP8B2 mRNA (PMID 39836092)
- [manganese chloride results in increased abundance of the compound] which results in decreased expression of ATP8B3 mRNA (PMID 39836092)
- [[sodium arsenite results in increased abundance of Arsenic] co-treated with [manganese chloride results in increased abundance of the compound]] results in decreased expression of ATP8B3 mRNA (PMID 39836092)
- [manganese chloride results in increased abundance of the compound] which results in decreased expression of ATP9B mRNA (PMID 39836092)
- [[sodium arsenite results in increased abundance of Arsenic] co-treated with [manganese chloride results in increased abundance of the compound]] results in decreased expression of ATRAID mRNA (PMID 39836092)
- [manganese chloride results in increased abundance of the compound] which results in decreased expression of ATRN mRNA (PMID 39836092)
- [[sodium arsenite results in increased abundance of Arsenic] co-treated with [manganese chloride results in increased abundance of the compound]] results in decreased expression of ATXN1 mRNA (PMID 39836092)
- [[sodium arsenite results in increased abundance of Arsenic] co-treated with [manganese chloride results in increased abundance of the compound]] results in decreased expression of ATXN10 mRNA (PMID 39836092)
- [manganese chloride results in increased abundance of the compound] which results in increased expression of AUNIP mRNA (PMID 39836092)
- [[sodium arsenite results in increased abundance of Arsenic] co-treated with [manganese chloride results in increased abundance of the compound]] results in increased expression of AURKAIP1 mRNA (PMID 39836092)
- [[sodium arsenite results in increased abundance of Arsenic] co-treated with [manganese chloride results in increased abundance of the compound]] results in decreased expression of AURKB mRNA (PMID 39836092)
- [[sodium arsenite results in increased abundance of Arsenic] co-treated with [manganese chloride results in increased abundance of the compound]] results in increased expression of B3GALNT1 mRNA (PMID 39836092)
- [[sodium arsenite results in increased abundance of Arsenic] co-treated with [manganese chloride results in increased abundance of the compound]] results in decreased expression of B3GALT2 mRNA (PMID 39836092)
- [manganese chloride results in increased abundance of the compound] which results in increased expression of B4GALNT1 mRNA (PMID 39836092)
- [[sodium arsenite results in increased abundance of Arsenic] co-treated with [manganese chloride results in increased abundance of the compound]] results in increased expression of B4GALT3 mRNA (PMID 39836092)
- [[sodium arsenite results in increased abundance of Arsenic] co-treated with [manganese chloride results in increased abundance of the compound]] results in increased expression of B4GALT7 mRNA (PMID 39836092)
- [[sodium arsenite results in increased abundance of Arsenic] co-treated with [manganese chloride results in increased abundance of the compound]] results in decreased expression of B9D1 mRNA (PMID 39836092)
- [[sodium arsenite results in increased abundance of Arsenic] co-treated with [manganese chloride results in increased abundance of the compound]] results in increased expression of BAG2 mRNA (PMID 39836092)
- [manganese chloride results in increased abundance of the compound] which results in increased expression of BAG3 mRNA (PMID 39836092)
- [[sodium arsenite results in increased abundance of Arsenic] co-treated with [manganese chloride results in increased abundance of the compound]] results in increased expression of BAG3 mRNA (PMID 39836092)
- [[sodium arsenite results in increased abundance of Arsenic] co-treated with [manganese chloride results in increased abundance of the compound]] results in increased expression of BAHD1 mRNA (PMID 39836092)
- [manganese chloride results in increased abundance of the compound] which results in increased expression of BAIAP2 mRNA (PMID 39836092)
- [manganese chloride results in increased abundance of the compound] which results in increased expression of BAIAP3 mRNA (PMID 39836092)
- [[sodium arsenite results in increased abundance of Arsenic] co-treated with [manganese chloride results in increased abundance of the compound]] results in decreased expression of BAMBI mRNA (PMID 39836092)
- [[sodium arsenite results in increased abundance of Arsenic] co-treated with [manganese chloride results in increased abundance of the compound]] results in decreased expression of BARD1 mRNA (PMID 39836092)
- [manganese chloride results in increased abundance of the compound] which results in increased expression of BATF3 mRNA (PMID 39836092)
- [[sodium arsenite results in increased abundance of Arsenic] co-treated with [manganese chloride results in increased abundance of the compound]] results in increased expression of BATF3 mRNA (PMID 39836092)
- [Lead co-treated with Cadmium co-treated with Mercury co-treated with Copper co-treated with Zinc co-treated with the compound co-treated with Chromium co-treated with Nickel] results in increased expression of BAX protein (PMID 29115570)
- Luteolin affects the reaction [[Lead co-treated with Cadmium co-treated with Mercury co-treated with Copper co-treated with Zinc co-treated with the compound co-treated with Chromium co-treated with Nickel] results in increased expression of BAX protein] (PMID 29115570)
- [manganese chloride results in increased abundance of the compound] which results in increased expression of BAX mRNA (PMID 39836092)
- NTF3 protein inhibits the reaction [[manganese chloride results in increased abundance of the compound] which results in increased expression of BAX protein] (PMID 31676349)
- [[sodium arsenite results in increased abundance of Arsenic] co-treated with [manganese chloride results in increased abundance of the compound]] results in increased expression of BAX mRNA (PMID 39836092)
- [manganese chloride results in increased abundance of the compound] which results in decreased expression of BAZ2A mRNA (PMID 39836092)
- [manganese chloride results in increased abundance of the compound] which results in increased expression of BAZ2B mRNA (PMID 39836092)
- [[sodium arsenite results in increased abundance of Arsenic] co-treated with [manganese chloride results in increased abundance of the compound]] results in decreased expression of BBS4 mRNA (PMID 39836092)
- [[sodium arsenite results in increased abundance of Arsenic] co-treated with [manganese chloride results in increased abundance of the compound]] results in decreased expression of BCAM mRNA (PMID 39836092)
- [manganese chloride results in increased abundance of the compound] which results in increased expression of BCAS2 mRNA (PMID 39836092)
- [[sodium arsenite results in increased abundance of Arsenic] co-treated with [manganese chloride results in increased abundance of the compound]] results in increased expression of BCAS2 mRNA (PMID 39836092)
- [manganese chloride results in increased abundance of the compound] which results in increased expression of BCL10 mRNA (PMID 39836092)
- [manganese chloride results in increased abundance of the compound] which results in decreased expression of BCL2 mRNA (PMID 38503349)
- [manganese chloride results in increased abundance of the compound] which results in decreased expression of BCL2L14 mRNA (PMID 39836092)
- [[sodium arsenite results in increased abundance of Arsenic] co-treated with [manganese chloride results in increased abundance of the compound]] results in decreased expression of BCL2L14 mRNA (PMID 39836092)
- [[sodium arsenite results in increased abundance of Arsenic] co-treated with [manganese chloride results in increased abundance of the compound]] results in increased expression of BCL9 mRNA (PMID 39836092)
- [[sodium arsenite results in increased abundance of Arsenic] co-treated with [manganese chloride results in increased abundance of the compound]] results in decreased expression of BCL9L mRNA (PMID 39836092)
- [[sodium arsenite results in increased abundance of Arsenic] co-treated with [manganese chloride results in increased abundance of the compound]] results in decreased expression of BCOR mRNA (PMID 39836092)
- [manganese chloride results in increased abundance of the compound] which results in decreased expression of BCORL1 mRNA (PMID 39836092)
- [manganese chloride results in increased abundance of the compound] which results in decreased expression of BDNF protein (PMID 32659473)
- [manganese chloride results in increased abundance of the compound] which results in decreased expression of BDP1 mRNA (PMID 39836092)
- [manganese chloride results in increased abundance of the compound] which results in decreased expression of BGN mRNA (PMID 39836092)
- [[sodium arsenite results in increased abundance of Arsenic] co-treated with [manganese chloride results in increased abundance of the compound]] results in decreased expression of BGN mRNA (PMID 39836092)
- [[sodium arsenite results in increased abundance of Arsenic] co-treated with [manganese chloride results in increased abundance of the compound]] results in decreased expression of BHLHE40 mRNA (PMID 39836092)
- [[sodium arsenite results in increased abundance of Arsenic] co-treated with [manganese chloride results in increased abundance of the compound]] results in increased expression of BID mRNA (PMID 39836092)
- [[sodium arsenite results in increased abundance of Arsenic] co-treated with [manganese chloride results in increased abundance of the compound]] results in increased expression of BIRC3 mRNA (PMID 39836092)
- [manganese chloride results in increased abundance of the compound] which results in decreased expression of BIRC6 mRNA (PMID 39836092)
- [[sodium arsenite results in increased abundance of Arsenic] co-treated with [manganese chloride results in increased abundance of the compound]] results in decreased expression of BLCAP mRNA (PMID 39836092)
- [[sodium arsenite results in increased abundance of Arsenic] co-treated with [manganese chloride results in increased abundance of the compound]] results in decreased expression of BLM mRNA (PMID 39836092)

Compound: Manganese (MeSH D008345)
